Syngap1: innate immunity interactions
Curated in InnateDB. Organism: Mus musculus.

- Syngap1 interacts with Ulk1 (physical association). coimmunoprecipitation, cerebellum, PMID 15014045